A KEGG ortholog group

[Functional classification]
  KEGG Orthology (KO) > Not Included in Pathway or Brite > Unclassified: metabolism > Enzymes with EC numbers

This ortholog is L-amino acid dehydrogenase.
KEGG ortholog K05300
EC: 1.4.5.-

[Genes in model organisms]
  Synechocystis sp. PCC 6803: slr0782

[Cross-references]
  COG: COG1231

[References]
  Schriek S et al. Detection of an L-amino acid dehydrogenase activity in Synechocystis sp. PCC 6803. J Exp Bot 60:1035-46 (2009) PMID:19213808
